Notch signaling pathway via N-Dl (D.mel)
GO-CAM causal activity model. Organism: Drosophila melanogaster.
Gene products: Delta, N, Psn, kuz

Activities in causal order:
1. receptor ligand activity, enabled by Delta [PMID 15611340]
   input: N [PMID 15611340]
   occurs in: membrane [PMID 15611340]
   part of: Notch signaling pathway [PMID 15611340]
   directly positively regulates (+) step 2 (N transmembrane signaling receptor activity) [PMID 15611340]
2. transmembrane signaling receptor activity, enabled by N [PMID 15611340]
   occurs in: plasma membrane [PMID 25365996]
   part of: Notch signaling pathway [PMID 15611340]
   directly positively regulates (+) step 3 (kuz metalloendopeptidase activity) [PMID 15611340]
3. metalloendopeptidase activity, enabled by kuz [PMID 9244301]
   input: N [PMID 9244301]
   occurs in: cellular_component
   part of: Notch signaling pathway [PMID 9244301]
   directly positively regulates (+) step 4 (Psn endopeptidase activity) [PMID 9244301]
4. endopeptidase activity, enabled by Psn [PMID 15611340]
   input: N [PMID 15611340]
   occurs in: cell surface [GO_REF:0000033]
   part of: Notch signaling pathway [PMID 15611340]
   directly positively regulates (+) step 5 (N transcription coactivator activity)
5. transcription coactivator activity, enabled by N [PMID 11390662]
   occurs in: nucleus [PMID 20482700]
   part of: Notch signaling pathway [PMID 17545467]